EC 3.1.1.32: phospholipase A1 (BRENDA) (part 3 of 7)
Reaction: phosphatidylcholine + H2O = 2-acylglycerophosphocholine + a carboxylate

Substrates and products (continued):
- phosphatidylcholine + H2O -> lysophosphocholine + a carboxylate (TbPLA1 possesses an active-site serine residue, but is relatively insensitive to serine-modifying reagents such as di-isopropyl fluorophosphate and PMSF); Trypanosoma brucei, Trypanosoma brucei 427 [Richmond 2007]
- phosphatidylcholine + H2O -> lysophosphocholine + a carboxylate (milk, whey, and soy bean substrates); Fusarium venenatum [Lilbaek 2007]
- phosphatidylethanolamine + H2O -> 2-acylglycerophosphoethanolamine + a carboxylate; Rattus norvegicus, Arabidopsis thaliana, Mus musculus, Homo sapiens, Brucella melitensis bv. 1, Brucella melitensis bv. 1 ATCC 23456 [Piret 2005, Noiriel 2004, Uyama 2009, Kerrinnes 2015]
- phosphatidylethanolamine + H2O -> 2-acylglycerophosphoethanolamine + a carboxylate (similar activity as with phosphatidic acid); Homo sapiens [Nakajima 2002]
- phosphatidylethanolamine + H2O -> ?; Cavia porcellus, Manduca sexta, Rattus norvegicus, Mycolicibacterium phlei, Escherichia coli, Bos taurus, Mus musculus, Mesocricetus auratus [Fauvel 1984a, Nieder 1983, Waite 1981, Nishijima 1974, Scandella 1971, Pete 1995, Uchiyama 1999, Cao 1987]
- phosphatidylethanolamine + H2O -> ? (docosahexaenoic acid-enriched phosphatidylethanolamine vesicles); Homo sapiens [Chen 2007]
- phosphatidylethanolamine + H2O -> ? (no activity); Homo sapiens, Bos taurus [Bellini 1993, Ueda 1993b]
- phosphatidylethanolamine + H2O -> lysophosphatidylethanolamine + a carboxylate; Saccharomyces cerevisiae, Saccharomyces cerevisiae BY4741 [Urafuji 2016]
- phosphatidylethanolamine + H2O -> lysophosphatidylethanolamine + a carboxylate (milk, whey, and soy bean substrates); Fusarium venenatum [Lilbaek 2007]
- phosphatidylethanolamine + H2O -> lysophosphatidylethanolamine + a fatty acid anion; Homo sapiens, Katsuwonus pelamis [Qiu 2009, Hiratsuka 2008]
- phosphatidylglycerol + H2O -> ?; Cavia porcellus, Manduca sexta, Mycolicibacterium phlei, Escherichia coli [Fauvel 1984a, Nieder 1983, Nishijima 1974, Scandella 1971]
- phosphatidylinositol + H2O -> ?; Cavia porcellus [Fauvel 1984a]
- phosphatidylinositol + H2O -> ? (highly specific for phosphatidylinositol); Bos taurus [Ueda 1993b]
- phosphatidylinositol + H2O -> ? (hydrolysis only if phosphatidylserine, phosphatidylethanolamine or phosphatidic acid is present); Bos taurus [Pete 1995]
- phosphatidylinositol + H2O -> ? (intracellular phospholipase A1 recognizes the sn-1 position of phosphatidylinositol as its substrate, recombinant IPLA-1 hydrolyzes a fatty acid attached to phosphatidylinositol); Caenorhabditis elegans [Imae 2010]
- phosphatidylinositol + H2O -> lysophosphatidylinositol + a carboxylate (1% of activity with phosphatidic acid, at 0.1% Triton X-100); Sus scrofa [Miyazawa 2003]
- phosphatidylserine + H2O -> 2-acylglycerophosphoserine + a carboxylate (low activity); Homo sapiens [Nakajima 2002]
- phosphatidylserine + H2O -> ? (docosahexaenoic acid-enriched phosphatidylserine vesicles); Homo sapiens [Chen 2007]
- phosphatidylserine + H2O -> ? (in short incubation, 1-3 h, 2-acyllysophosphatidylserine is produced, in longer incubations the cis-unsaturated fatty acid is also released); Homo sapiens, Bos taurus [Bellini 1993]
- phosphatidylserine + H2O -> ? (phosphatidylserine-specific PLA1 isozyme PS-PLA1 or PLA1A); Cavia porcellus, Mus musculus, Homo sapiens, Rattus norvegicus [Aoki 2007]
- phosphatidylserine + H2O -> lysophosphatidylserine + fatty acid; Homo sapiens [Bolen 2011]
- phosphatidylserine + H2O -> lysophosphatidylserine + fatty acid (intracellular phospholipase A1); Caenorhabditis elegans [Imae 2010]
- sphingomyelin + H2O -> ?; Homo sapiens [Qiu 2009]
- triacetin + H2O -> ?; Cavia porcellus [Fauvel 1984b]
- triacylglycerol + H2O -> 1,2-diacylglycerol + a carboxylate; Thermomyces lanuginosus [Xin 2017]
- tributyrin + H2O -> ?; Cavia porcellus [Fauvel 1984b]
- tributyrin + H2O -> butyric acid + 1,2-dibutyrylglycerol; Thermomyces lanuginosus [Xin 2017]
- trioctanoin + H2O -> octanoate + 1,2-dioctanoylglycerol; Thermomyces lanuginosus [Xin 2017]
- triolein + H2O -> ?; Cavia porcellus [Fauvel 1984b]
- triolein + H2O -> oleate + 1,2-dioleylglycerol; Thermomyces lanuginosus [Xin 2017]
- triolein + H2O -> oleic acid + 1,2-dioleoylglycerol; Capsicum annuum [Seo 2008]
- Tween 20 + H2O -> oleate + ?; Brucella melitensis bv. 1, Brucella melitensis bv. 1 ATCC 23456 [Kerrinnes 2015]
- Tween 80 + H2O -> oleate + ?; Brucella melitensis bv. 1, Brucella melitensis bv. 1 ATCC 23456 [Kerrinnes 2015]

Metals and ions:
- Ca2+ is not required; Saccharomyces cerevisiae [Urafuji 2016]
- H-Rev107 functions as a cytosolic Ca2+-independent PLA1/2; Mus musculus, Homo sapiens, Rattus norvegicus [Uyama 2009]
- TbPLA1 does not require metal co-factors for activity; Trypanosoma brucei [Richmond 2007]
- independent of Ca2+; Arabidopsis thaliana [Noiriel 2004]
- metal ion-independent phospholipase A1; Streptomyces albidoflavus [Sugimori 2012]
- Ba2+ (divalent cation required); Manduca sexta [Nieder 1983]
- Ca2+ (10 mM, 10% activation); Mesocricetus auratus [Cao 1987]
- Ca2+ (111.5% relative activity at 5 mM Ca2+); Serratia sp. xJF1 [Fu 2008]
- Ca2+ (activates at 10 mM); Streptomyces albidoflavus [Sugimori 2012]
- Ca2+ (dependent on); Giardia intestinalis [Vargas-Villarreal 2007]
- Ca2+ (divalent cation required, Ca2+ being most effective, maximal activity at 10 mM); Manduca sexta [Nieder 1983]
- Ca2+ (independent of Ca2+ at pHs below 7.4, striking pH dependence at alkaline pH); Mus musculus, Rattus norvegicus, Bos taurus [Uchiyama 1999]
- Ca2+ (no requirement); Bos taurus, Katsuwonus pelamis [Ueda 1993b, Hirano 1997]
- Ca2+ (required); Escherichia coli, Sus scrofa [Scandella 1971, Aloulou 2014]
- Ca2+ (required for actiivty, one Ca2+ per monomer bound at the dimer interface); Escherichia coli [Kingma 2002]
- Ca2+ (required for activity); Escherichia coli [Snijder 2001]
- Ca2+ (required for activity, only in dimeric OMPLA high affinity Ca2+-sites are formed that are essential for catalysis); Escherichia coli [Kingma 2002]
- Ca2+ (slight stimulation of solubilized enzyme from plasmalemma); Rattus norvegicus [Waite 1981]
- Hg2+ (2.0 mM, stimulates); Rattus norvegicus [Hostetler 1986]
- Hg2+ (not required); Rattus norvegicus, Prevotella melaninogenica [Hostetler 1986, Nalbone 1986, Hostetler 1982, Bulkacz 1981]
- Hg2+ (stimulates); Rattus norvegicus [Hostetler 1982]
- Mg2+ (divalent cation required); Manduca sexta [Nieder 1983]
- Mg2+ (maximal stimulation at 1 mM); Bos taurus [Pete 1994]
- Mg2+ (required); Bos taurus [Pete 1995]
- Mn2+ (divalent cation required); Manduca sexta [Nieder 1983]
- Sr2+ (divalent cation required); Manduca sexta [Nieder 1983]

Activators (+):
- NO2 specifically reacts with the plasma membrane component of pulmonary artery endothelial cells, causing specific activation of the enzyme; Sus scrofa [Sekharam 1991]
- TbPLA1 does not require metal cofactors for activity, but it does require interfacial activation prior to catalysis, activation by Triton X-100/glycerophosphatidylcholine mixed micelle surfaces is not specific and does not require the preformation of a specific enzyme-substrate complex to achieve surface binding, activation kinetics and mechanism, overview; Trypanosoma brucei [Richmond 2007]
- addition of bovine liver superoxide dismutase 1, SOD1, resultes in an increased rate of RP534-catalyzed phospholipid hydrolysis, mechanism, overview; Rickettsia prowazekii [Housley 2011]
- endothelial lipase is upregulated by inflammation; Homo sapiens [Badellino 2008]
- purified H-Rev107 exhibits an 88fold higher PLA1/2 activity than the cytosolic fraction; Rattus norvegicus [Uyama 2009]
- the enzyme is activated by the binding of isoprenaline to beta2-adrenergic receptors; Cavia porcellus [Badiani 1995]
- 1-propanol (stimulates phospholipase A1 activity and inhibits lysophospholipase 1 activity); Corticium centrifugum [Uehara 1979]
- dithiothreitol; Mus musculus, Homo sapiens [Uyama 2009]
- dithiothreitol (required for full activity. Addition of 2 mM increases PLA1/2 activity 167fold); Rattus norvegicus [Uyama 2009]
- Rab22 (a guanine nucleotide binding protein, activates the VipD phospholipase A1, C-terminal binding); Legionella pneumophila [Gaspar 2014]
- Rab5 (a guanine nucleotide binding protein, activates the VipD phospholipase A1, C-terminal binding, enzyme activity with constitutively active conformation of Rab5, Rab5a Q79L or Rab5c Q80L, is compared with the constitutively inactive forms Rab5a S34N or Rab5c S35N. Active Rab5 stimulates phospholipase activity only in full-length VipD, not in the truncated enzyme comprising residues 2-621); Legionella pneumophila [Gaspar 2014]
- sn-1-alkyl-2-oleoyl phosphatidic acid (activates); Bos taurus [Higgs 1996]
- sodium deoxycholate (activates); Cavia porcellus [Fauvel 1984a]
- sodium deoxycholate (increases the activity against diolein); Cavia porcellus [Fauvel 1984b]
- sodium deoxycholate (phospholipase A1 activity is greatly stimulated, lysophospholipase activity is inhibited); Bos taurus [Van den Bosch 1974]
- sodium deoxycholate (required for maximal activity); Cavia porcellus [Fauvel 1981]
- Triton X-100 (0.05% w/v causes maximal enhancement of activity); Mycolicibacterium phlei [Nishijima 1974]
- Triton X-100 (1%, 12.4fold increase in activity); Trypanosoma cruzi [Wainszelbaum 2001]
- Triton X-100 (increases activity); Mycolicibacterium phlei [Nishijima 1974]
- Triton X-100 (maximal activity at 0.025%); Sus scrofa [Miyazawa 2003]
- Triton X-100 (stimulates); Rattus norvegicus [Hostetler 1982]
- Triton X-100 (stimulates phospholipase A1 activity and inhibits lysophospholipase 1 activity); Corticium centrifugum [Uehara 1979]
- tumor necrosis factor-alpha (stimulates secretion of endothelial lipase, the stimulation can be inhibited by adiponectin); Homo sapiens [Badellino 2008]

Inhibitors (-):
- PLA1 is not affected by Mg2+, Cs2+, and EDTA; Trypanosoma brucei [Richmond 2007]
- a protein found in Bacillus subtilis specifically inhibits the phospholipase; Bacillus subtilis [Krag 1975]
- inhibition of RP534 PLA2 activity by nanomolar amounts of the potent, irreversible inhibitor methyl arachidonoyl fluorophosphonate and by the reversible inhibitor arachidonoyl trifluoromethylketone; Rickettsia prowazekii [Housley 2011]
- naturally occuring inhibitors of lysosomal phospholipase A are present in two of the lysosomal-soluble protein fractions obtained in the purification; Rattus norvegicus [Hostetler 1986]
- not inhibitory: 0.1% Triton X-100; Trichoderma atroviride [Beig-Mohammadi 2018]
- protease inhibitors, e.g. pepstatin, E 64, leupeptin or chymostatin reduce lysosomal acid phospholipase A1 activity in cultured rat hepatocytes; Rattus norvegicus [Schmidt 1990]
- the enzyme is not inhibited by EDTA and DTT; Streptomyces albidoflavus [Sugimori 2012]
- 2-mercaptoethanol (2 mM, 43% inhibition); Trichoderma atroviride [Beig-Mohammadi 2018]
- 2-mercaptoethanol (weak inhibition); Streptomyces albidoflavus [Sugimori 2012]
- Al3+ (inhibition of phospholipase A1 activity and lysophospholipase activity); Corticium centrifugum [Uehara 1979]
- arachidonyl trifluoromethyl ketone analogue; Trypanosoma brucei [Richmond 2007]
- Ca2+; Mus musculus [Flesch 1985]
- Ca2+ (10 mM CaCl2, 50-60% inhibition of lysosomal enzyme); Rattus norvegicus [Waite 1981]
- Ca2+ (10 mM, 20-60% increase in activity); Mycolicibacterium phlei [Nishijima 1974]
- Ca2+ (200 mM, 77% inhibition); Trichoderma atroviride [Beig-Mohammadi 2018]
- Ca2+ (CaCl2, slight); Cavia porcellus [Fauvel 1981]
- Ca2+ (slight inhibition at 2 mM); Trypanosoma brucei [Richmond 2007]
- Ca2+ (up to 0.1 mM); Streptomyces albidoflavus [Sugimori 2012]
- Cationic amphiphilic drugs; Homo sapiens [L๖ffler 1987]
- Cd2+ (complete inhibition at 2 mM); Trypanosoma brucei [Richmond 2007]
- CHAPS; Bos taurus [Pete 1994]
- chlorpromazine (1 mM, 50% inhibition); Trypanosoma cruzi [Wainszelbaum 2001]
- choline plasmalogen (inhibits hydrolysis of phosphatidylethanolamine); Rattus norvegicus [Woelk 1973]
- Co2+ (43% inhibition at 2 mM); Trypanosoma brucei [Richmond 2007]
- cocaine (10 mM, below 10% residual activity); Rattus norvegicus [Nassogne 2004]
- Cr3+ (51.4% relative activity at 5 mM); Serratia sp. xJF1 [Fu 2008]
- Cu2+ (56.8% relative activity at 5 mM); Serratia sp. xJF1 [Fu 2008]
- Cu2+ (complete inhibition at 2 mM); Trypanosoma brucei [Richmond 2007]
- DFP; Bos taurus [Van den Bosch 1974]
- di-isopropyl fluorophosphate (TbPLA1 possesses an active-site serine residue, but is relatively insensitive to serine-modifying reagents such as di-isopropyl fluorophosphate and PMSF); Trypanosoma brucei [Richmond 2007]
- diethyl-p-nitrophenyl phosphate; Trypanosoma brucei [Richmond 2007]
- diisopropyl fluorophosphate (IC50: 8 mM); Sus scrofa [Miyazawa 2003]
- dithiothreitol (1 mM, complete inhibition); Sus scrofa [Miyazawa 2003]
- DNA containing thymine glycol; Bos taurus [Higgs 1996]
- DNA containing thymine glycol (0.05 mM, 50% inhibition); Sus scrofa [Miyazawa 2003]
- E-600; Trypanosoma brucei [Richmond 2007]
- EDTA; Giardia intestinalis [Vargas-Villarreal 2007]
- EDTA (10 mM, 30-40% inhibition); Mycolicibacterium phlei [Nishijima 1974]
- EDTA (complete inhibition at 5 mM); Serratia sp. xJF1 [Fu 2008]
- EDTA (no activity in the presence of EDTA); Escherichia coli [Kingma 2002]
- ethanolamine plasmalogen (inhibits hydrolysis of phosphatidylethanolamine); Rattus norvegicus [Woelk 1973]
- Fe2+; Streptomyces albidoflavus [Sugimori 2012]
- Fe2+ (5 mM); Mycolicibacterium phlei [Nishijima 1974]
- Fe2+ (89.2% relative activity at 5 mM); Serratia sp. xJF1 [Fu 2008]
- Fe2+ (complete inhibition at 2 mM); Trypanosoma brucei [Richmond 2007]
- Fe2+ (inhibition of phospholipase A1 activity and lysophospholipase activity); Corticium centrifugum [Uehara 1979]
- Fe3+; Streptomyces albidoflavus [Sugimori 2012]
- Fe3+ (1 mM, almost complete inhibition); Mycolicibacterium phlei [Nishijima 1974]
- Fe3+ (10 mM, 79% inhibition); Trichoderma atroviride [Beig-Mohammadi 2018]
- Fe3+ (inhibition of phospholipase A1 activity and lysophospholipase activity); Corticium centrifugum [Uehara 1979]
- gentamycin (the inhibition by aminoglycosides appears to be due to substrate depletion caused by binding of aminoglycosides to the negatively charged phospholipid and can be overcome by raising the substrate concentration); Rattus norvegicus [Uchiyama 1999]
- GSK264220A; Homo sapiens [Keller 2008]
- guanosine 5'-[gamma-thio]triphosphate; Cavia porcellus [Badiani 1992]
- Hg2+ (5 mM); Mycolicibacterium phlei [Nishijima 1974]
- Insulin (significantly reduces endothelial lipase mRNA and protein expression in a dose dependent manner); Homo sapiens [Shiu 2008]
- iodoacetic acid; Homo sapiens, Mus musculus, Rattus norvegicus [Uyama 2009]
- KCl (2 M, inactivation of the soluble enzyme, no inactivation of the membrane-bound enzyme); Tetrahymena pyriformis [Arai 1986]
- lauryldimethylbenzyl ammonium chloride; Mycolicibacterium phlei [Nishijima 1974]
- liponox DCH (1%, i.e. polyoxyethylene alkylether); Tetrahymena pyriformis [Arai 1986]
- methyl arachidonyl fluorophosphonate (blocks phospholipase A1 as well as phospholipase A2 activity); Legionella pneumophila [Gaspar 2014]
- Mg2+ (13.5% relative activity at 5 mM); Serratia sp. xJF1 [Fu 2008]
- MgCl2 (slight); Cavia porcellus [Fauvel 1981]
- Mn2+ (complete inhibition at 5 mM); Serratia sp. xJF1 [Fu 2008]
- Mn2+ (slight inhibition at 2 mM); Trypanosoma brucei [Richmond 2007]
- N-bromosuccinimide; Corticium centrifugum [Uehara 1979]
- Na+ (54.7% relative activity at 5 mM); Serratia sp. xJF1 [Fu 2008]
- NaCl (10 mM, 50% inhibition); Trichoderma atroviride [Beig-Mohammadi 2018]
- NaCl (100 mM, 20-30% inhibition of lysosomal enzyme); Rattus norvegicus [Waite 1981]
- Ni2+ (57% inhibition at 2 mM); Trypanosoma brucei [Richmond 2007]
- octyl-beta-glucoside; Bos taurus [Pete 1994]
- p-Diazobenzenesulfonic acid; Corticium centrifugum [Uehara 1979]
- palmitoyl trifluoromethyl ketone analogue; Trypanosoma brucei [Richmond 2007]
- PMSF (TbPLA1 possesses an active-site serine residue, but is relatively insensitive to serine-modifying reagents such as di-isopropyl fluorophosphate and PMSF); Trypanosoma brucei [Richmond 2007]
- PMSF (weak inhibition); Streptomyces albidoflavus [Sugimori 2012]
- rabbit anti-phospholipase A antibodies; Mesocricetus auratus [Cao 1987]
- Rosenthal's inhibitor; Giardia intestinalis [Vargas-Villarreal 2007]
- SDS; Corticium centrifugum, Mycolicibacterium phlei, Mesocricetus auratus, Streptomyces albidoflavus [Uehara 1979, Nishijima 1974, Cao 1987, Sugimori 2012]
- SDS (2 mM, 85% inhibition); Trichoderma atroviride [Beig-Mohammadi 2018]
- SDS (20.9% relative activity at 5 mM); Serratia sp. xJF1 [Fu 2008]
- SDS (Triton enhances the inhibitory effect); Escherichia coli [Scandella 1971]
- sodium deoxycholate; Mycolicibacterium phlei [Nishijima 1974]
- Sodium vanadate (0.01 mM, 50% inhibition); Homo sapiens [Hiramatsu 2003]
- taurodeoxycholate; Manduca sexta [Nieder 1983]
- tetrahydrolipstatin; Homo sapiens [Qiu 2009, Keller 2008]
- thiol reagents (protected by 2-mercaptoethanol); Rattus norvegicus [Nalbone 1986]
- tobramycin (the inhibition by aminoglycosides appears to be due to substrate depletion caused by binding of aminoglycosides to the negatively charged phospholipid and can be overcome by raising the substrate concentration); Rattus norvegicus [Uchiyama 1999]
- Triton X-100; Manduca sexta, Mesocricetus auratus [Nieder 1983, Cao 1987]
- Triton X-100 (at high concentration); Mycolicibacterium phlei [Nishijima 1974]
- Triton X-100 (complete inhibition at 5 mM); Serratia sp. xJF1 [Fu 2008]
- Triton X-100 (weak inhibition at up to 0.23% w/v); Streptomyces albidoflavus [Sugimori 2012]
- Tween 20; Mesocricetus auratus [Cao 1987]
- Zn2+ (10 mM, 44% inhibition); Trichoderma atroviride [Beig-Mohammadi 2018]
- Zn2+ (52% relative activity at 5 mM); Serratia sp. xJF1 [Fu 2008]
- Zn2+ (66% inhibition at 2 mM); Trypanosoma brucei [Richmond 2007]

References:
[Fauvel 1984a] Fauvel, J.; Chap, H.; Roques, V.; Douste-Blazy, L. Substrate specificity of two cationic lipases with high phospholipase A1 activity purified from guinea pig pancreas. II. Studies on glycerophospholipids (1984), Biochim. Biophys. Acta, 792, 72-78.
[Fauvel 1981] Fauvel, J.; Bonnefis, M.J.; Sarda, L.; Chap, H.; Thouvenot, J.P.; Douste-Blazy, L. Purification of two lipases with high phospholipase A1 activity from guinea-pig pancreas (1981), Biochim. Biophys. Acta, 663, 446-456.
[L๖ffler 1987] L๖ffler, B.M.; Kunze, H. Fractionation, biochemical characterization and lysosomal phospholipases of human liver (1987), FEBS Lett., 216, 51-56.
[Hostetler 1986] Hostetler, K.Y.; Gardner, M.F.; Giordano, J.R. Purification of lysosomal phospholipase A and demonstration of proteins that inhibit phospholipase A in a lysosomal fraction from rat kidney cortex (1986), Biochemistry, 25, 6456-6461.
[Nalbone 1986] Nalbone, G.; Hostetler, K.Y.; Leonardi, J.; Trotz, M.; Lafont, H. Partial characterization of rat heart cytosolic phospholipase A1 and demonstration of essential sulfhydryl groups (1986), Biochim. Biophys. Acta, 877, 88-95.
[Arai 1986] Arai, H.; Inoue, K.; Nishikawa, K.; Banno, Y.; Nozawa, Y.; Nojima, S. Properties of acid phospholipases in lysosome and extracellular medium of Tetrahymena pyriformis (1986), J. Biochem., 99, 125-133.
[Flesch 1985] Flesch, I.; Schmidt, B.; Ferber, E. Acylchain specificity and kinetic properties of phospholipase A1 and A2 of bone marrow-derived macrophages (1985), Z. Naturforsch. C, 40, 356-363.
[Nieder 1983] Nieder, M.; Law, J.H. A phospholipase A1 from the hemolymph of the tobacco hornworm, Manduca sexta (1983), J. Biol. Chem., 258, 4304-4310.
[Hostetler 1982] Hostetler, K.Y.; Yazaki, P.J.; van den Bosch, H. Purification of lysosomal phospholipase A. Evidence for multiple isoenzymes in rat liver (1982), J. Biol. Chem., 257, 13367-13373.
[Waite 1981] Waite, M.; Rao, R.H.; Griffin, H.; Franson, R.; Miller, C.; Sisson, P.; Frye, J. Phospholipases A1 from lysosomes and plasma membranes of rat liver (1981), Methods Enzymol., 71, 674-689.
[Bulkacz 1981] Bulkacz, J.; Erbland, J.F.; MacGregor, J. Phospholipase A activity in supernatants from cultures of Bacteroides melaninogenicus (1981), Biochim. Biophys. Acta, 664, 148-155.
[Uehara 1979] Uehara, S.; Hasegawa, K.; Iwai, K. Purification and properties of phospholipase A1 produced by Corticium centrifugum (1979), Agric. Biol. Chem., 43, 517-525.
[Krag 1975] Krag, S.S.; Lennarz, W.J. Purification and characterization of an inhibitor of phospholipase A1 in Bacillus subtilis (1975), J. Biol. Chem., 250, 2813-2822.
[Nishijima 1974] Nishijima, M.; Akamatsu, Y.; Nojima, S. Purification and properties of a membrane-bound phospholipase A1 from Mycobacterium phlei (1974), J. Biol. Chem., 249, 5658-5667.
[Van den Bosch 1974] Van den Bosch, H.; Aarsman, A.J.; Van Deenen, L.L.M. Isolation and properties of a phospholipase A1 activity from beef pancreas (1974), Biochim. Biophys. Acta, 348, 197-209.
[Woelk 1973] Woelk, H.; Porcellati, G. Subcellular distribution and kinetic properties of rat brain phospholipases A1 and A2 (1973), Hoppe-Seyler's Z. Physiol. Chem., 354, 90-100.
[Scandella 1971] Scandella, C.J.; Kornberg, A. A membrane-bound phospholipase A1 purified from Escherichia coli (1971), Biochemistry, 10, 4447-4456.
[Badiani 1995] Badiani, K.; Arthur, G. Evidence for receptor and G-protein regulation of a phosphatidylethanolamine-hydrolysing phospholipase A1 in guinea-pig heart microsomes: stimulation of phospholipase A1 activity by DL-isoprenaline and guanine nucleotides (1995), Biochem. J., 312, 805-809.
[Bellini 1993] Bellini, F.; Bruni, A. Role of a serum phospholipase A1 in the phosphati dylserine-induced T cell inhibition (1993), FEBS Lett., 316, 1-4.
[Badiani 1992] Badiani, K.; Lu, X.; Arthur, G. Evidence for the regulation of guinea-pig heart microsomal phosphatidylcholine-hydrolysing phospholipase A1 by guanosine 5'-[gamma-thio]triphosphate (1992), Biochem. J., 288, 965-968.
[Sekharam 1991] Sekharam, K.M.; Patel, J.M.; Block, E.R. Plasma membrane-specific phospholipase A1 activation by nitrogen dioxide in pulmonary artery endothelial cells (1991), Toxicol. Appl. Pharmacol., 107, 545-554.
[Schmidt 1990] Schmidt, M.; L๖ffler, B.M.; Kunze, H. Protease inhibitors reduce lysosomal acid phospholipase A1 activity in cultured rat hepatocates (1990), Biochem. Int., 20, 337-342.
[Ueda 1993b] Ueda, H.; Kobayashi, T.; Kishimoto, M.; Tsusumi, T.; Watanabe, S.; Okuyama, H. The presence of Ca2+-independent phospholipase A1 highly specific for phosphatidylinositol in bovine brain (1993), Biochem. Biophys. Res. Commun., 195, 1272-1279.
[Higgs 1996] Higgs, H.N.; Glomset, J.A. Purification and properties of a phosphatidic acid-preferring phospholipase A1 from bovine testis (1996), J. Biol. Chem., 271, 10874-10883.
[Pete 1995] Pete, M.J.; Exton, J.H. Phospholipid interactions affect substrate hydrolysis by bovine brain phospholipase A1 (1995), Biochim. Biophys. Acta, 1256, 367-373.
[Pete 1994] Pete, M.J.; Ross, A.H.; Exton, J.H. Purification and properties of phospholipase A1 from bovine brain (1994), J. Biol. Chem., 269, 19494-19500.
[Uchiyama 1999] Uchiyama, S.I.; Miyazaki, Y.; Amakasu, Y.; Kuwata, H.; Nakatani, Y.; Atsumi, G.I.; Murakami, M.; Kudo, I. Characterization of heparin low-affinity phospholipase A1 present in brain and testicular tissue (1999), J. Biochem., 125, 1001-1010.
[Hirano 1997] Hirano, K.; Tanaka, A.; Yoshizumi, K.; Tanaka, T.; Satouchi, K. Properties of phospholipase A1/transacylase in the white muscle of bonito Euthynnus pelamis (Linnaeus) (1997), J. Biochem., 122, 1160-1166.
[Fauvel 1984b] Fauvel, J.; Chap, H.; Roques, V.; Sarda, L.; Douste-Blazy, L. Substrate specificity of two cationic lipases with high phospholipase A1 activity purified from guinea pig pancreas (1984), Biochim. Biophys. Acta, 792, 65-71.
[Cao 1987] Cao, Y.Z.; Tam, S.W.; Arthur, G.; Chen, H.; Choy, P.C. The purification and characterization of a phospholipase A in hamster heart cytosol for the hydrolysis of phosphatidylcholine (1987), J. Biol. Chem., 262, 16927-16935.
[Wainszelbaum 2001] Wainszelbaum, M.; Isola, E.; Wilkowsky, S.; Cannata, J.J.B.; Florin-Christensen, J.; Florin-Christensen, M. Lysosomal phospholipase A1 in Trypanosoma cruzi: an enzyme with a possible role in the pathogenesis of Chagas' disease (2001), Biochem. J., 355, 765-770.
[Kingma 2002] Kingma, R.L.; Snijder, H.J.; Dijkstra, B.W.; Dekker, N.; Egmond, M.R. Functional importance of calcium binding sites in outer membrane phospholipase A (2002), Biochim. Biophys. Acta, 1561, 230-237.
[Miyazawa 2003] Miyazawa, D.; Ikemoto, A.; Fujii, Y.; Okuyama, H. Partial purification and characterization of phosphatidic acid-specific phospholipase A1 in porcine platelet membranes (2003), Biochim. Biophys. Acta, 1631, 17-25.
[Nakajima 2002] Nakajima, K.; Sonoda, H.; Mizoguchi, T.; Aoki, J.; Arai, H.; Nagahama, M.; Tagaya, M.; Tani, K. A novel phospholipase A1 with sequence homology to a mammalian Sec23p-interacting protein, p125 (2002), J. Biol. Chem., 277, 11329-11335.
[Hiramatsu 2003] Hiramatsu, T.; Sonoda, H.; Takanezawa, Y.; Morikawa, R.; Ishida, M.; Kasahara, K.; Sanai, Y.; Taguchi, R.; Aoki, J.; Arai, H. Biochemical and molecular characterization of two phosphatidic acid-selective phospholipase A1s, mPA-PLA1alpha and mPA-PLA1beta (2003), J. Biol. Chem., 278, 49438-49447.
[Snijder 2001] Snijder, H.J.; Van Eerde, J.H.; Kingma, R.L.; Kalk, K.H.; Dekker, N.; Egmond, M.R.; Dijkstra, B.W. Structural investigations of the active-site mutant Asn156Ala of outer membrane phospholipase A: Function of the Asn-His interaction in the catalytic triad (2001), Protein Sci., 10, 1962-1969.
[Piret 2005] Piret, J.; Schanck, A.; Delfosse, S.; Van Bambeke, F.; Kishore, B.K.; Tulkens, P.M.; Mingeot-Leclercq, M.P. Modulation of the in vitro activity of lysosomal phospholipase A1 by membrane lipids (2005), Chem. Phys. Lipids, 133, 1-15.
[Noiriel 2004] Noiriel, A.; Benveniste, P.; Banas, A.; Stymne, S.; Bouvier-Nave, P. Expression in yeast of a novel phospholipase A1 cDNA from Arabidopsis thaliana (2004), Eur. J. Biochem., 271, 3752-3764.
[Nassogne 2004] Nassogne, M.C.; Lizarraga, C.; N'Kuli, F.; Van Bambeke, F.; Van Binst, R.; Wallemacq, P.; Tulkens, P.M.; Mingeot-Leclercq, M.P.; Levade, T.; Courtoy, P.J. Cocaine induces a mixed lysosomal lipidosis in cultured fibroblasts, by inactivation of acid sphingomyelinase and inhibition of phospholipase A1 (2004), Toxicol. Appl. Pharmacol., 194, 101-110.
[Richmond 2007] Richmond, G.S.; Smith, T.K. The role and characterization of phospholipase A1 in mediating lysophosphatidylcholine synthesis in Trypanosoma brucei (2007), Biochem. J., 405, 319-329.
[Chen 2007] Chen, S.; Subbaiah, P.V. Phospholipid and fatty acid specificity of endothelial lipase: Potential role of the enzyme in the delivery of docosahexaenoic acid (DHA) to tissues (2007), Biochim. Biophys. Acta, 1771, 1319-1328.
[Aoki 2007] Aoki, J.; Inoue, A.; Makide, K.; Saiki, N.; Arai, H. Structure and function of extracellular phospholipase A1 belonging to the pancreatic lipase gene family (2007), Biochimie, 89, 197-204.
[Lilbaek 2007] Lilbaek, H.M.; Fatum, T.M.; Ipsen, R.; Soerensen, N.K. Modification of milk and whey surface properties by enzymatic hydrolysis of milk phospholipids (2007), J. Agric. Food Chem., 55, 2970-2978.
[Vargas-Villarreal 2007] Vargas-Villarreal, J.; Escobedo-Guajardo, B.L.; Mata-Cardenas, B.D.; Palacios-Corona, R.; Cortes-Gutierrez, E.; Morales-Vallarta, M.; Sampayo-Reyes, A.; Said-Fernandez, S. Activity of intracellular phospholipase A1 and A2 in Giardia lamblia (2007), J. Parasitol., 93, 979-984.
[Qiu 2009] Qiu, G.; Hill, J.S. Endothelial lipase promotes apolipoprotein AI-mediated cholesterol efflux in THP-1 macrophages (2009), Arterioscler. Thromb. Vasc. Biol., 29, 84-91.
[Shiu 2008] Shiu, S.W.; Tan, K.C.; Huang, Y.; Wong, Y. Type 2 diabetes mellitus and endothelial lipase (2008), Atherosclerosis, 198, 441-447.
[Badellino 2008] Badellino, K.O.; Wolfe, M.L.; Reilly, M.P.; Rader, D.J. Endothelial lipase is increased in vivo by inflammation in humans (2008), Circulation, 117, 678-685.
[Fu 2008] Fu, J.; Huang, H.; Meng, K.; Yuan, T.; Yao, B.; Shi, Y.; Ouyang, P. A novel cold-adapted phospholipase A1 from Serratia sp. xjF1: Gene cloning, expression and characterization (2008), Enzyme Microb. Technol., 42, 187-194.
[Hiratsuka 2008] Hiratsuka, S.; Kitagawa, T.; Yamagishi, K.; Wada, S. Phospholipase A1 activity of crude enzyme extracted from the ovaries of skipjack tuna (2008), Fish. Sci., 74, 146-152.
[Keller 2008] Keller, P.M.; Rust, T.; Murphy, D.J.; Matico, R.; Trill, J.J.; Krawiec, J.A.; Jurewicz, A.; Jaye, M.; Harpel, M.; Thrall, S.; Schwartz, B. A high-throughput screen for endothelial lipase using HDL as substrate (2008), J. Biomol. Screen., 13, 468-475.
[Seo 2008] Seo, Y.S.; Kim, E.Y.; Mang, H.G.; Kim, W.T. Heterologous expression, and biochemical and cellular characterization of CaPLA1 encoding a hot pepper phospholipase A1 homolog (2008), Plant J., 53, 895-908.
[Uyama 2009] Uyama, T.; Morishita, J.; Jin, X.H.; Okamoto, Y.; Tsuboi, K.; Ueda, N. The tumor suppressor gene H-Rev107 functions as a novel Ca2+-independent cytosolic phospholipase A1/2 of the thiol hydrolase type (2009), J. Lipid Res., 50, 685-693.
[Housley 2011] Housley, N.A.; Winkler, H.H.; Audia, J.P. The Rickettsia prowazekii ExoU homologue possesses phospholipase A1 (PLA1), PLA2, and Lyso-PLA2 activities and can function in the absence of any eukaryotic cofactors in vitro (2011), J. Bacteriol., 193, 4634-4642.
[Bolen 2011] Bolen, A.L.; Naren, A.P.; Yarlagadda, S.; Beranova-Giorgianni, S.; Chen, L.; Norman, D.; Baker, D.L.; Rowland, M.M.; Best, M.D.; Sano, T.; Tsukahara, T.; Liliom, K.; Igarashi, Y.; Tigyi, G. The phospholipase A1 activity of lysophospholipase A-I links platelet activation to LPA production during blood coagulation (2011), J. Lipid Res., 52, 958-970.
[Imae 2010] Imae, R.; Inoue, T.; Kimura, M.; Kanamori, T.; Tomioka, N.H.; Kage-Nakadai, E.; Mitani, S.; Arai, H. Intracellular phospholipase A1 and acyltransferase, which are involved in Caenorhabditis elegans stem cell divisions, determine the sn-1 fatty acyl chain of phosphatidylinositol (2010), Mol. Biol. Cell, 21, 3114-3124.
[Aloulou 2014] Aloulou, A.; Frikha, F.; Noiriel, A.; Bou Ali, M.; Abousalham, A. Kinetic and structural characterization of triacylglycerol lipases possessing phospholipase A1 activity (2014), Biochim. Biophys. Acta, 1841, 581-587.
[Sugimori 2012] Sugimori, D.; Kano, K.; Matsumoto, Y. Purification, characterization, molecular cloning and extracellular production of a phospholipase A1 from Streptomyces albidoflavus NA297 (2012), FEBS open bio, 2, 318-327.
[Gaspar 2014] Gaspar, A.H.; Machner, M.P. VipD is a Rab5-activated phospholipase A1 that protects Legionella pneumophila from endosomal fusion (2014), Proc. Natl. Acad. Sci. USA, 111, 4560-4565.
[Kerrinnes 2015] Kerrinnes, T.; Young, B.M.; Leon, C.; Roux, C.M.; Tran, L.; Atluri, V.L.; Winter, M.G.; Tsolis, R.M. Phospholipase A1 modulates the cell envelope phospholipid content of Brucella melitensis, contributing to polymyxin resistance and pathogenicity (2015), Antimicrob. Agents Chemother., 59, 6717-6724 .
[Beig-Mohammadi 2018] Beig-Mohammadi, Z.; Hamidi-Esfahani, Z.; Sahari, M.; Khosravi-Darani, K. Purification and characterization of extracellular phospholipase A1 from Trichoderma atroviride sp. ZB-ZH292 (2018), Biocatal. Agricult. Biotechnol., 13, 176-181 .
[Urafuji 2016] Urafuji, K.; Arioka, M. Yor022c protein is a phospholipase A1 that localizes to themitochondrial matrix (2016), Biochem. Biophys. Res. Commun., 480, 302-308 .
[Xin 2017] Xin, R.; Khan, F.I.; Zhao, Z.; Zhang, Z.; Yang, B.; Wang, Y. A comparative study on kinetics and substrate specificities of phospholipase A1 with Thermomyces lanuginosus lipase (2017), J. Colloid Interface Sci., 488, 149-154 .